# polymyxin resistance (PWY0-1338)

Organism: Pseudomonas aeruginosa PAO1
Source: PAMDB

## Proteins
Bifunctional polymyxin resistance protein ArnA (arnA, PA3554); UDP-4-amino-4-deoxy-L-arabinose--oxoglutarate aminotransferase (arnB, PA3552); Undecaprenyl phosphate-alpha-4-amino-4-deoxy-L-arabinose arabinosyl transferase (arnT, PA3556)

## Metabolites
(KDO)2-lipid+A; 4%27-alpha-L-Ara4N-alpha-Kdo-(2-%3e4)-alpha-Kdo-(2-%3e6)-%5bP4%27-alpha-L-ara4N%5d-lipid+A; H2O; 4-amino-4-deoxy-alpha-L-arabinopyranosyl+ditrans,octacis-undecaprenyl+phosphate; formate; di-trans,octa-cis-undecaprenyl+phosphate; 4-deoxy-4-formamido-alpha-L-arabinopyranosyl+ditrans,octacis-undecaprenyl+phosphate; UDP; 2-oxoglutarate; L-glutamate; 10-formyl-tetrahydrofolate; UDP-4-amino-4-deoxy-beta-L-arabinopyranose; H+; UDP-4-deoxy-4-formamido-beta-L-arabinopyranose; tetrahydrofolate; NAD+; UDP-alpha-D-glucuronate; UDP-beta-L-threo-pentapyranos-4-ulose; CO2; NADH